ID3: pathway-derived functional interactions
Reactome functional interaction network. Organism: Homo sapiens.

- ID3 is acted on by [expression control] PRDM1, SPI1, TAL1, TRIM28.